Malonyl-CoA biosynthesis in Haemophilus influenzae (strain 86-028NP)

Class: Lipid metabolism

Sub-pathway: malonyl-CoA from acetyl-CoA
Step 1 of 1: Acetyl-coenzyme A carboxylase carboxyl transferase subunit alpha, gene accA (NTHI0528), UniProt Q4QND7, EC 2.1.3.15
  N(6)-carboxybiotinyl-L-lysyl-[protein] + acetyl-CoA = N(6)-biotinyl-L-lysyl-[protein] + malonyl-CoA [RHEA:54728]
  Location: Cytoplasm
  Function: Component of the acetyl coenzyme A carboxylase (ACC) complex. First, biotin carboxylase catalyzes the carboxylation of biotin on its carrier protein (BCCP) and then the CO(2) group is transferred by the carboxyltransferase to acetyl-CoA to form malonyl-CoA.
  Evidence for the pathway: by sequence model
Step 1 of 1: Acetyl-coenzyme A carboxylase carboxyl transferase subunit beta, gene accD (NTHI1904), UniProt Q4QJY5, EC 2.1.3.15
  N(6)-carboxybiotinyl-L-lysyl-[protein] + acetyl-CoA = N(6)-biotinyl-L-lysyl-[protein] + malonyl-CoA [RHEA:54728]
  Cofactors: Zn(2+)
  Location: Cytoplasm
  Evidence for the pathway: by sequence model
